EC 3.4.22.42: cathepsin O

Class: Hydrolases (EC 3.-.-.-) > Acting on peptide bonds (peptidases) (EC 3.4.-.-) > Cysteine endopeptidases (EC 3.4.22.-)
Reaction catalysed:
- The recombinant human enzyme hydrolyzes synthetic endopeptidase substrates including Z-Phe-Arg-NHMec and Z-Arg-Arg-NHMec
Comments:
- The recombinant human enzyme is catalytically active at pH 6.0 and is inhibited by compound E-64.
- Belongs to peptidase family C1.

Swiss-Prot proteins (2 in 2 organisms):
- Homo sapiens (Human): CTSO (P43234)
- Mus musculus (Mouse): Ctso (Q8BM88)
